Pathway: L-rhamnose degradation
Organism: Mannheimia succiniciproducens (strain KCTC 0769BP / MBEL55E)

Class: Carbohydrate degradation

Sub-pathway: glycerone phosphate from L-rhamnose
Step 1 of 3: L-rhamnose isomerase, gene rhaA (MS2328), UniProt Q65Q25, EC 5.3.1.14
  L-rhamnopyranose = L-rhamnulose [RHEA:23160]
  Cofactors: Mn(2+)
  Location: Cytoplasm
  Function: Catalyzes the interconversion of L-rhamnose and L-rhamnulose.
  Evidence for the pathway: by sequence model
Step 2 of 3: Rhamnulokinase, gene rhaB (MS2329), UniProt Q65Q24, EC 2.7.1.5
  L-rhamnulose + ATP = L-rhamnulose 1-phosphate + ADP + H(+) [RHEA:20117]
  Cofactors: Mg(2+)
  Function: Involved in the catabolism of L-rhamnose (6-deoxy-L-mannose). Catalyzes the transfer of the gamma-phosphate group from ATP to the 1-hydroxyl group of L-rhamnulose to yield L-rhamnulose 1-phosphate.
  Evidence for the pathway: by sequence model
Step 3 of 3: Rhamnulose-1-phosphate aldolase, gene rhaD (MS2327), UniProt Q65Q26, EC 4.1.2.19
  L-rhamnulose 1-phosphate = (S)-lactaldehyde + dihydroxyacetone phosphate [RHEA:19689]
  Cofactors: Zn(2+)
  Location: Cytoplasm
  Function: Catalyzes the reversible cleavage of L-rhamnulose-1-phosphate to dihydroxyacetone phosphate (DHAP) and L-lactaldehyde.
  Evidence for the pathway: by sequence model
